MNXR173494: R06458

Reaction: malonyl-CoA (MNXM1106093) + 5 methylmalonyl-CoA (MNXM1107905) + 11 H(+) (MNXM1) + 5 NADPH (MNXM738702) = 10-deoxymethynolide (MNXM1363837) + 6 CO2 (MNXM13) + 5 NADP(+) (MNXM5) + 6 CoA (MNXM727276) + 2 H2O (WATER)
Mass and charge balanced.
Compounds:
- malonyl-CoA (MNXM1106093; chebi:57384), C24H33N7O19P3S, charge -5, SMILES CC(C)(COP(=O)([O-])OP(=O)([O-])OC[C@H]1O[C@@H](N2C=NC3=C2N=CN=C3N)[C@H](O)[C@@H]1OP(=O)([O-])[O-])[C@@H](O)C(=O)NCCC(=O)NCCSC(=O)CC(=O)[O-]
- methylmalonyl-CoA (MNXM1107905; chebi:59916), C25H35N7O19P3S, charge -5, SMILES CC(C(=O)[O-])C(=O)SCCNC(=O)CCNC(=O)[C@H](O)C(C)(C)COP(=O)([O-])OP(=O)([O-])OC[C@H]1O[C@@H](N2C=NC3=C2N=CN=C3N)[C@H](O)[C@@H]1OP(=O)([O-])[O-]
- H(+) (MNXM1; mnx:PROTON), H, charge 1, SMILES [H+]
- NADPH (MNXM738702; chebi:57783), C21H26N7O17P3, charge -4, SMILES NC(=O)C1=CN([C@@H]2O[C@H](COP(=O)([O-])OP(=O)([O-])OC[C@H]3O[C@@H](N4C=NC5=C4N=CN=C5N)[C@H](OP(=O)([O-])[O-])[C@@H]3O)[C@@H](O)[C@H]2O)C=CC1
- 10-deoxymethynolide (MNXM1363837; chebi:29461), C17H28O4, charge 0, SMILES CC[C@H]1OC(=O)[C@H](C)[C@@H](O)[C@@H](C)C[C@@H](C)C(=O)/C=C/[C@H]1C
- CO2 (MNXM13; chebi:16526), CO2, charge 0, SMILES O=C=O
- NADP(+) (MNXM5; chebi:58349), C21H25N7O17P3, charge -3, SMILES NC(=O)C1=CC=C[N+]([C@@H]2O[C@H](COP(=O)([O-])OP(=O)([O-])OC[C@H]3O[C@@H](N4C=NC5=C4N=CN=C5N)[C@H](OP(=O)([O-])[O-])[C@@H]3O)[C@@H](O)[C@H]2O)=C1
- CoA (MNXM727276; chebi:57287), C21H32N7O16P3S, charge -4, SMILES CC(C)(COP(=O)([O-])OP(=O)([O-])OC[C@H]1O[C@@H](N2C=NC3=C2N=CN=C3N)[C@H](O)[C@@H]1OP(=O)([O-])[O-])[C@@H](O)C(=O)NCCC(=O)NCCS
- H2O (WATER; mnx:WATER), H2O, charge 0, SMILES [H]O[H]

The same reaction in each source database:
- ModelSEED rxn15618 (R06458): 5 NADPH + 11 H+ + Malonyl-CoA + 5 Methylmalonyl-CoA = 2 H2O + 5 NADP + 6 CoA + 6 CO2 + 10-Deoxymethynolide
